EC 1.1.5.10: D-2-hydroxyacid dehydrogenase (quinone)

Other names: (R)-2-hydroxy acid dehydrogenase; D-lactate dehydrogenase
Class: Oxidoreductases (EC 1.-.-.-) > Acting on the CH-OH group of donors (EC 1.1.-.-) > With a quinone or similar compound as acceptor (EC 1.1.5.-)
Reaction catalysed:
- a (2R)-2-hydroxycarboxylate + a quinone = a 2-oxocarboxylate + a quinol
Rhea reactions: a (2R)-2-hydroxycarboxylate + a quinone = a 2-oxocarboxylate + a quinol (RHEA:11272)
Comments:
- (R)-lactate, (R)-malate and meso-tartrate are good substrates.
- Ubiquinone-1 and the dye 2,6-dichloroindophenol can act as acceptors; NAD(+) and NADP(+) are not acceptors.
